# DAY_OST-ESS_DIFF

Organism: Arabidopsis thaliana
Source: PlantGSEA

OST-ESS generated from the list of differentiall expressed genes using p -value < 0.05. (Table S5 PubmedID:18923020)

Genes (451):
AT1G28240, AT5G17010, AT1G72810, NHL1, ZIP6, AT2G43530, AT1G75710, RLK, DTX35, AT4G32970, AT5G55950, AT4G29680, AT5G01790, DHAR2, AT3G62630, TCP2, AT5G49320, AT1G44790, AT5G66440, AT4G19380, LSH6, AT3G05400, AGO5, AT2G38090, ADC1,
HVA22A, AT1G80520, AT1G69840, AT4G34500, SERPIN1, AT4G29570, APRL6, AT4G34630, AT4G02300, AT3G09690, ABCG12, AT3G06220, YSL7, AT2G28120, AT1G61350, KCS19, PUP5, IDD12, AT1G51440, NEK1, TBL25, AT5G63410, bZIP44, OCT3, AT4G26790,
AT5G49180, NAC097, APL3, SEP2, MYB4, AT2G22930, SVL3, SWEET1, AT1G80130, AT1G73600, RBL1, LSH5, AT5G01800, AT3G10190, GAD4, PHS1, AT1G64130, AT2G39750, GH9B5, E1 ALPHA, AT1G23980, THI2.1, SEP1, AT1G73390, AT4G21620,
SCPL51, AT4G26480, CSY2, AT3G11690, SP1L3, AT2G39710, HIPP20, IAMT1, AT4G12890, AT4G29240, AT5G06270, AT3G15350, AT1G02190, AT1G22160, SIP1;2, AT2G28790, CYP709B1, SARA1A, MP, TT2, FH3, AT5G01090, BPS2, AT1G49800, AT5G62210,
AZG1, UMAMIT15, AT3G53690, AT5G60710, AT4G28330, SPPL2, AT2G21380, AT4G38050, AT1G72240, CDL1, AT5G47330, AT5G60800, AT5G52950, AT2G26520, GPAT4, OEP16-1, AT5G20500, AT1G72180, AT1G12460, AT1G19830, AT5G12450, KT1, AT5G49050, AT1G63290, AT3G04960,
AT4G18570, DXPS1, GASA1, AT5G47530, AT1G25510, AT3G44610, AT1G10020, SNRK2.7, NGA2, PYL6, AT1G16750, ABCG32, AT3G23750, MAX2, EXPB4, UMAMIT14, RCI3, AP2, ASPG1, AT1G73700, TBL38, AGP17, AT3G48460, AT4G01140, AT3G30300,
AT3G04270, CB5-D, AGO2, AT1G77660, DGK5, HEXO3, CYP705A30, AT4G29610, AT5G62150, AT3G11600, AT3G28960, SNRK2.10, HIR1, SK7, ILR1, TET2, KT5, AGO3, AT1G43580, NAC2, AT5G67460, PEPR2, AT3G06410, SULTR4;2, AT4G19900,
MPK7, BGLU18, AT1G26450, AT5G23390, AT5G54850, FAO3, AT1G12330, AT1G76620, MPK19, RIP2, AT4G39840, AT5G03050, AT3G60070, AT1G78170, AT3G53950, APT2, AT2G35310, AT1G78780, FAAH, AT5G47800, SK9, AT4G32390, MYB17, AT5G59700, AT4G08430,
LTPG2, scpl35, AT5G67200, PAP29, AT1G60060, AT3G10590, CESA10, AT5G60140, AT1G28680, AT5G03140, AT5G06190, AT2G25530, AT1G03520, AT1G10640, GH9B1, ABCI16, PROPEP1, SWEET4, PEPR1, AT5G21105, AT4G29650, AT2G24280, SEP3, AT1G32930, EXPA21,
XTH9, STK, AT2G25990, CIPK5, TMAC2, DPE2, AT5G01200, AO4, AT4G37240, AT3G14780, AT5G03380, AT4G12980, AT2G48030, AT3G10910, AT4G22110, MYB70, AT1G53770, AT2G21180, AT4G20800, AT3G25290, AT1G23040, AT3G46860, AT5G09670, GLR3.6, AT5G44360,
SCPL34, TIN1, AT2G47440, AT1G56700, ARA12, BR6OX1, GPAT1, AT2G26360, MIOX2, HTH, AT1G62480, AT1G17200, scpl41, AT5G26220, AT2G32790, GH9B9, AT3G07720, AT3G06130, AT1G05280, AT2G35840, RAD52-2, AT5G39220, KCR2, AT1G22330, AT4G35840,
LTP3, AT2G01630, AT5G42090, AT5G17980, ZFP8, MYB94, RGL2, OBF5, CER2, AT5G45650, AT1G43910, AT3G17150, FMO, AT2G27130, PAP2, AT3G09870, AT4G22400, MBP2, SCPL27, DWF4, AT1G06420, CRK, AT2G16990, JAR1, UXS1,
SK8, AT1G55260, AT5G12400, KAI2, AT1G73620, TBL45, SK10, PTR1, MYB5, AT4G10360, ALC, MYB32, AT5G04760, IAA31, SPT42, CYP86A8, GPT2, AT2G17760, RALF23, CYP96A12, AT3G27870, HEXO2, AT2G29370, FLA10, AT4G30400,
TPS5, SBT1.3, AT3G56200, OPT1, GBF6, AT3G03990, ENDO3, CAX1, MYB12, AT2G26440, IAA8, AT4G29620, AT1G77610, AT2G40250, AT3G24040, GSK1, AT3G26800, AT4G36660, BGAL2, PTR5, TRM4, BRL3, SUB, AP3, AT2G40600,
BLH3, AT1G52470, BG1, AT5G40150, AT5G58120, PUR4, AT1G55270, ERF38, NRAMP1, AT1G74940, AT2G30560, AT3G12760, PAP16, APK1A, RBL3, AT5G66940, UCN, GA20OX2, AT1G54020, MSL6, MYB95, AT1G03920, AT2G34150, CAD9, CESA2,
DBE1, AT5G64870, KCS5, AT1G51340, QUA1, AT1G11590, PDLP6, AT4G37530, IQD1, AT3G15605, ABCB2, RD22, COBL2, AT4G02630, PGL5, FLA8, F8H, TT7, UMAMIT41, AT1G75580, ARA1, AT1G73860, MUM4, PROPEP4, MYB30,
AT5G64550, AT1G08800, AT1G20680, KNAT3, SULTR3;5, AT5G13400, AT5G40680, ROT3, AT5G11360, GSH2, DPMS2, PIP2;5, GDPD5, AT1G22460, SHI, RALFL31, AT5G60130, AT5G23400, OPT4, KLCR2, AT1G03590, SUS1, AFB3, AT5G45670, AT1G65295,
UMAMIT37, ENODL22, AT1G11970, PEL3, TRM22, PERK15, AT5G54660, ABIL1, WAVH1, AT2G11570, AT3G13630, AT3G59310, PDCB3, AT1G01830, RHM1, LSM6A, AT3G21310, EXGT-A3, AT1G20730, CLT3, Cand6, AT1G13130, AT1G16705, AT2G02780, AT2G28870,
AT1G70990

Collection: Literature
